A drug

Properties
- Formula: C38H69NO13
- Exact mass: 747.4769
- Mol weight: 747.95

Efficacy
- Antibacterial, Protein biosynthesis inhibitor

Diseases
- Pharyngitis/tonsillitis
- Helicobacter pylori infection

Targets
- 50S ribosomal subunit

Pathways of the targets
- Ribosome (ko03010)

Metabolism
- Enzyme: CYP3A4

Interactions
- CYP inhibition: CYP3A4
- Transporter inhibition: ABCB1

Class
- Antibacterial
- DG01551  Macrolide antibiotic
- DG01874  14-membered ring macrolide antibiotic
- Metabolizing enzyme substrate
- DG01633  CYP3A/CYP3A4 substrate
- DG02913  CYP3A4 substrate
- Metabolizing enzyme inhibitor
- DG02852  CYP3A/CYP3A4 inhibitor
- DG01522  CYP3A4 inhibitor
- Transporter inhibitor
- DG01622  ABCB1 inhibitor

Name of this drug: Clarithromycin (JP18/USP/INN)
KEGG drug D00276
Also called: Biaxin (TN)

Products
- CLARITHROMYCIN (A-S Medication Solutions), CLARITHROMYCIN (A-S Medication Solutions), CLARITHROMYCIN (A-S Medication Solutions), CLARITHROMYCIN (A-S Medication Solutions), CLARITHROMYCIN (A-S Medication Solutions), CLARITHROMYCIN (Actavis Pharma), CLARITHROMYCIN (Ajanta Pharma USA), CLARITHROMYCIN (Alembic Pharmaceuticals Limited), CLARITHROMYCIN (Alembic Pharmaceuticals), CLARITHROMYCIN (American Health Packaging), CLARITHROMYCIN (Asclemed USA), CLARITHROMYCIN (Aurobindo Pharma Limited), CLARITHROMYCIN (AvPAK), CLARITHROMYCIN (Bryant Ranch Prepack), CLARITHROMYCIN (Bryant Ranch Prepack), CLARITHROMYCIN (Chartwell RX), CLARITHROMYCIN (Chartwell RX), CLARITHROMYCIN (DirectRX), CLARITHROMYCIN (DirectRx), CLARITHROMYCIN (Direct_Rx), CLARITHROMYCIN (Lannett Company), CLARITHROMYCIN (Lannett Company), CLARITHROMYCIN (Major Pharmaceuticals), CLARITHROMYCIN (Northwind Pharmaceuticals), CLARITHROMYCIN (NuCare Pharmaceuticals), CLARITHROMYCIN (NuCare Pharmaceuticals), CLARITHROMYCIN (NuCare Pharmaceuticals), CLARITHROMYCIN (PD-Rx Pharmaceuticals), CLARITHROMYCIN (PD-Rx Pharmaceuticals), CLARITHROMYCIN (PD-Rx Pharmaceuticals), CLARITHROMYCIN (PD-Rx Pharmaceuticals), CLARITHROMYCIN (Preferred Pharmaceuticals), CLARITHROMYCIN (Preferred Pharmaceuticals), CLARITHROMYCIN (Proficient Rx LP), CLARITHROMYCIN (Proficient Rx LP), CLARITHROMYCIN (Proficient Rx LP), CLARITHROMYCIN (REMEDYREPACK), CLARITHROMYCIN (REMEDYREPACK), CLARITHROMYCIN (REMEDYREPACK), CLARITHROMYCIN (RPK Pharmaceuticals), CLARITHROMYCIN (RPK Pharmaceuticals), CLARITHROMYCIN (RedPharm Drug), CLARITHROMYCIN (RedPharm Drug), CLARITHROMYCIN (Rising Pharma Holdings), CLARITHROMYCIN (Sandoz), CLARITHROMYCIN (Sandoz), CLARITHROMYCIN (Strides Pharma Science Limited)

Classification
- Anatomical Therapeutic Chemical (ATC) classification > J ANTIINFECTIVES FOR SYSTEMIC USE > J01 ANTIBACTERIALS FOR SYSTEMIC USE > J01F MACROLIDES, LINCOSAMIDES AND STREPTOGRAMINS > J01FA Macrolides > J01FA09 Clarithromycin
- USP drug classification > Antibacterials > Macrolides > Clarithromycin
- Therapeutic category of drugs in Japan > 6  Agents against pathologic organisms and parasites > 61  Antibiotics > 614  Acting mainly on gram-positive bacteria and mycoplasma > 6149  Others
- Drug groups > Antibacterial > DG01551  Macrolide antibiotic > DG01874  14-membered ring macrolide antibiotic > DG00605  Clarithromycin
- Drug groups > Metabolizing enzyme substrate > DG01633  CYP3A/CYP3A4 substrate > DG02913  CYP3A4 substrate > DG00605  Clarithromycin
- Drug groups > Metabolizing enzyme inhibitor > DG02852  CYP3A/CYP3A4 inhibitor > DG01522  CYP3A4 inhibitor > DG00605  Clarithromycin
- Drug groups > Transporter inhibitor > DG01622  ABCB1 inhibitor > DG00605  Clarithromycin
- Drug classes > Antibacterial > DG01551  Macrolide antibiotic
- Antimicrobials > Antibacterials > Protein biosynthesis inhibitor > Macrolide
- Drugs listed in the Japanese Pharmacopoeia > Chemicals
- Drug metabolizing enzymes and transporters [br08309.html] > Drug metabolizing enzymes
- Drug metabolizing enzymes and transporters [br08309.html] > Drug transporters

Comment
- Same as: C06912
- Therapeutic category: 6149
- ATC code: J01FA09
- Chemical structure group: DG00605
- Product (DG00605): D00276<JP/US>
- Product (mixture): D08774<US> D10246<US> D10519<JP> D10775<JP>

Cross-references
- CAS: 81103-11-9
- PubChem: 7847342
- ChEBI: 3732
- PDB-CCD: CTY[PDBj]
- LigandBox: D00276
- NIKKAJI: J134.033F
